MNXR205244: reaction in the MetaNetX namespace

Reaction: NADH (MNXM10) + acetyl-CoA (MNXM1104266) + diphosphate (MNXM11) + 8,9-Epoxy-(5Z)-Tetradecenoic Acid (MNXM1560329) + AMP (MNXM728294) + H2O2 (MNXM732620) = 10,11-Epoxy-(4Z,7Z)-Hexadecadienoic Acid (MNXM1560328) + ATP (MNXM3) + CoA (MNXM727276) + O2 (MNXM735438) + NAD(+) (MNXM8) + 2 H2O (WATER)
Not balanced or not checked.
Compounds:
- NADH (MNXM10; chebi:57945), C21H27N7O14P2, charge -2, SMILES NC(=O)C1=CN([C@@H]2O[C@H](COP(=O)([O-])OP(=O)([O-])OC[C@H]3O[C@@H](N4C=NC5=C4N=CN=C5N)[C@H](O)[C@@H]3O)[C@@H](O)[C@H]2O)C=CC1
- acetyl-CoA (MNXM1104266; chebi:57288), C23H34N7O17P3S, charge -4, SMILES CC(=O)SCCNC(=O)CCNC(=O)[C@H](O)C(C)(C)COP(=O)([O-])OP(=O)([O-])OC[C@H]1O[C@@H](N2C=NC3=C2N=CN=C3N)[C@H](O)[C@@H]1OP(=O)([O-])[O-]
- diphosphate (MNXM11; chebi:33019), HO7P2, charge -3, SMILES [H]OP(=O)([O-])OP(=O)([O-])[O-]
- 8,9-Epoxy-(5Z)-Tetradecenoic Acid (MNXM1560329; vmhM:CE2729), C14H23O3, charge -1, SMILES CCCCCC1OC1C/C=C\CCCC(=O)[O-]
- AMP (MNXM728294; chebi:456215), C10H12N5O7P, charge -2, SMILES NC1=NC=NC2=C1N=CN2[C@@H]1O[C@H](COP(=O)([O-])[O-])[C@@H](O)[C@H]1O
- H2O2 (MNXM732620; chebi:16240), H2O2, charge 0, SMILES [H]OO[H]
- 10,11-Epoxy-(4Z,7Z)-Hexadecadienoic Acid (MNXM1560328; vmhM:CE2728), C16H25O3, charge -1, SMILES CCCCCC1OC1C/C=C\C/C=C\CCC(=O)[O-]
- ATP (MNXM3; chebi:30616), C10H12N5O13P3, charge -4, SMILES NC1=NC=NC2=C1N=CN2[C@@H]1O[C@H](COP(=O)([O-])OP(=O)([O-])OP(=O)([O-])[O-])[C@@H](O)[C@H]1O
- CoA (MNXM727276; chebi:57287), C21H32N7O16P3S, charge -4, SMILES CC(C)(COP(=O)([O-])OP(=O)([O-])OC[C@H]1O[C@@H](N2C=NC3=C2N=CN=C3N)[C@H](O)[C@@H]1OP(=O)([O-])[O-])[C@@H](O)C(=O)NCCC(=O)NCCS
- O2 (MNXM735438; chebi:15379), O2, charge 0, SMILES O=O
- NAD(+) (MNXM8; chebi:57540), C21H26N7O14P2, charge -1, SMILES NC(=O)C1=CC=C[N+]([C@@H]2O[C@H](COP(=O)([O-])OP(=O)([O-])OC[C@H]3O[C@@H](N4C=NC5=C4N=CN=C5N)[C@H](O)[C@@H]3O)[C@@H](O)[C@H]2O)=C1
- H2O (WATER; mnx:WATER), H2O, charge 0, SMILES [H]O[H]

The same reaction in each source database:
- VMH HMR_1070: 2 Water + O2 + h + ATP + Nicotinamide adenine dinucleotide + Coenzyme A + 10,11-Epoxy-(4Z,7Z)-Hexadecadienoic Acid => Hydrogen peroxide + Nicotinamide adenine dinucleotide - reduced + Acetyl-CoA + AMP + Diphosphate + 8,9-Epoxy-(5Z)-Tetradecenoic Acid
